Phenethylamine
KEGG compound C05332
Also called: 2-Phenylethylamine; beta-Phenylethylamine; Phenylethylamine

[Properties]
- Formula: C8H11N
- Exact mass: 121.0891
- Mol weight: 121.18

[Reactions]
- L-Phenylalanine <=> Phenethylamine + CO2 (R00699, EC 4.1.1.28, 4.1.1.53)
- Phenethylamine + H2O + Acceptor <=> Phenylacetaldehyde + Ammonia + Reduced acceptor (R02612, EC 1.4.9.2)
- Phenethylamine + Oxygen + H2O <=> Phenylacetaldehyde + Ammonia + Hydrogen peroxide (R02613, EC 1.4.3.21, 1.4.3.4)
- N-(2-Phenylethyl)-acetamide + H2O <=> Phenethylamine + Acetate (R07301, EC 3.5.1.85)

[Pathways]
- Phenylalanine metabolism (map00360)
- Metabolic pathways (map01100)

[Classification]
- Compounds with biological roles > Peptides > Amines > Biogenic amines

[Cross-references]
- CAS: 64-04-0
- PubChem: 7711
- ChEBI: 18397
- KNApSAcK: C00001426
- PDB-CCD: PEA[PDBj]
- J-GLOBAL: J4.833J
